Globoside NOR2 (d18:0)

SwissLipids class SLM:000758206.
Synonyms: alpha-D-Gal-(1->4)-beta-D-GalNAc-(1->3)-alpha-D-Gal-(1->4)- beta-D-GalNAc-(1->3)-alpha-D-Gal-(1->4)-beta-D-Gal-(1->4)-beta-D-Glc-(1<->1')-N-acylsphinganine
Parent class: Globoside NOR2
Formula: C65H114N3O38R
SMILES: [C@H]([C@@H](CCCCCCCCCCCCCCC)O)(NC(=O)*)CO[C@@H]1O[C@@H]([C@@H](O[C@@H]2O[C@@H]([C@H](O[C@@H]3[C@@H]([C@@H](O[C@H]4[C@@H]([C@H]([C@@H](O[C@@H]5[C@@H]([C@@H](O[C@H]6[C@@H]([C@H]([C@@H](O)[C@H](O6)CO)O[C@@H]7[C@@H]([C@@H](O)[C@H]([C@@H](CO)O7)O)O)NC(C)=O)[C@H]([C@@H](CO)O5)O)O)[C@H](O4)CO)O)NC(C)=O)[C@H]([C@@H](CO)O3)O)O)[C@@H]([C@H]2O)O)CO)[C@@H]([C@H]1O)O)CO
ChEBI: CHEBI:140740
Lipid structures in the class: 85